Anoikis signaling pathway in cancer cells
Anoikis and EMT: Lethal “Liaisons” during Cancer Progression. Zheng Cao, et al. Crit Rev Oncog. ;21(3-4):155-168. PMC5451151, FIG. 1

Anoikis signaling pathway in cancer cells. Cell detachment-induced anoikis signaling can be activated via three pathways: (1) the extrinsic death receptor-mediated apoptotic pathway, (2) the intrinsic apoptotic pathway, and (3) the caspase-independent pathway. In the first pathway, activation of Fas/FADD leads to cleavage of caspase-8 and subsequently activates downstream caspase-3 to facilitate apoptosis. In the second pathway, Cell-ECM interaction mediates integrin-induced activation of Talin1, FAK/Src and ILK-1. ILK-1 activation leads to phosphorylation of GSK3β and subsequent recruitment of Snail, which ultimately activates the PI3-K/Akt cell survival pathway. The loss of cell-ECM interaction contributes to upregulated proapoptotic proteins, such as Bim and downregulated antiapoptotic regulatory proteins, such as Bcl-2. The above changes activate cytochrome C release from the mitochondria, which subsequently activates caspase-9 and -3 to induce apoptosis. In the third pathway, upon cancer cell loss of the ECM interaction, the AES/TLE1 heterooligomers are translocated from the nucleus to the cytoplasm; subsequent downregulation of TLE1 by the proteasome results in the activation of the death signaling pathway.

Automatic matches of the figure's words to Homo sapiens gene names (unchecked): FAS, SRC, TLE1
